A KEGG ortholog group

## Functional classification
  KEGG Orthology (KO) > Brite Hierarchies > Protein families: metabolism > Peptidases and inhibitors
  Peptidases and inhibitors > Peptidase inhibitors > Family I2: Kunitz - BPTI family

The ortholog described above: eppin
KEGG ortholog K23622
Symbol: EPPIN

## Genes in model organisms
  Homo sapiens (human): EPPIN-WFDC6, EPPIN
  Mus musculus (house mouse): Eppin
  Rattus norvegicus (rat): Eppin

## Cross-references
  GO: 0004867

## References
  Sivashanmugam P et al. Characterization of mouse Eppin and a gene cluster of similar protease inhibitors on mouse chromosome 2. Gene 312:125-34 (2003) PMID:12909348
